Pathway figure: Schematic illustration summarizes the epiregulin promoted trophoblast cells invasion by targeting poFUT1 and O‐fucosylation on uPA, which stimulated PI3K/Akt signalling pathway and MMP 9 activity
Paper: Epiregulin promotes trophoblast epithelial–mesenchymal transition through poFUT1 and O‐fucosylation by poFUT1 on uPA. Xinyuan Cui, et al. Cell Prolif. 2020 Feb;53(2):e12745. PMC7046484, F8
Automatic matches of the figure's words to Homo sapiens gene names (unchecked): PLG, EGFR, POFUT1, MMP9, CDH2, CDH1

Caption: The schematic illustration summarizes the epiregulin promoted trophoblast cells invasion by targeting poFUT1 and O‐fucosylation on uPA, which stimulated PI3K/Akt signalling pathway and MMP 9 activity. poFUT1, protein O‐fucosyltransferase 1; uPA, urokinase‐type plasminogen activator
